Sch 28080
Homo sapiens, Comparative Toxicogenomics Database, MeSH C035235

Interactions in context:
- Sch 28080 inhibits the reaction [[ATP12A protein co-treated with ATP4B protein] results in increased uptake of Rubidium] (PMID 8853415)
